# Cefoselis (INN)
KEGG drug D07646

Properties
* Formula: C19H22N8O6S2
* Exact mass: 522.1104
* Mol weight: 522.56

Efficacy
* Antibacterial, Cell wall biosynthesis inhibitor

Targets
* penicillin binding protein

Pathways of the targets
* Peptidoglycan biosynthesis (ko00550)

Class
* Antibacterial
* DG01710  beta-Lactam antibiotic
* DG01714  Cephalosporin skeleton group
* DG01488  Cephem
* DG01804  Oxyimino beta-lactam

Classification
* Drug groups > Antibacterial > DG01710  beta-Lactam antibiotic > DG01714  Cephalosporin skeleton group > DG01488  Cephem > DG01206  Cefoselis
* Drug groups > Antibacterial > DG01804  Oxyimino beta-lactam > DG01206  Cefoselis
* Antimicrobials > Antibacterials > Cell wall biosynthesis inhibitor, beta-lactam > Other cephalosporin

Comment
* Semisynthetic cephalosporin: broad spectrum cephalosporin
* Same as: C11210
* Chemical structure group: DG01206

Cross-references
* CAS: 122841-10-5
* PubChem: 51091950
* ChEBI: 3496
* LigandBox: D07646
* J-GLOBAL: J596.928J
